Organism: Mus musculus
Source: PhosphoSitePlus regulatory sites

Modified sites with a known effect (2):
- Y595 phosphorylation: TKDPTNGyYRVRGVS | function: protein processing; intracellular localization | PMID 26324709
- Y596 phosphorylation: KDPTNGYyRVRGVSV | function: protein processing; intracellular localization | PMID 26324709

Protein: Kirrel2 (kirre like nephrin family adhesion molecule 2)
Protein type: Cell adhesion; Membrane protein, integral
UniProt: Q7TSU7
